Integration of signaling changes after the induction of BP1
Blood pressure control by a secreted FGF Binding Protein, FGFBP1. Elena Tassi, et al. Hypertension. ;71(1):160-167. PMC5730494, F6

Integration of signaling changes after the induction of BP1. The crosstalk between FGFR and AngII/GPCR signaling based on the Upstream Regulator, pathway and protein analyses. Signaling proteins identified by tissue staining (pMKK4, pJNK, pp38; ) or by mass spectrometry analysis of phospho-tyrosine protein complexes isolated from tissues (CIT, MKK4, PAK2, PTPN12; ) are underlined. Inhibitors used in the experiments are shown in red.

Automatic matches of the figure's words to Homo sapiens gene names (unchecked): FGFBP1, FGF1, FGF2, AR, PTPN12, RAC1, PAK2, CIT, RAF1, TP53
